Murideoxycholic acid (cpd11195) in ModelSEED biochemistry

formula C24H39O4, charge -1, mass 391.0; SMILES C[C@H](CCC(=O)[O-])[C@H]1CC[C@H]2[C@@H]3C[C@@H](O)[C@@H]4C[C@H](O)CC[C@]4(C)[C@H]3CC[C@]12C; InChIKey DGABKXLVXPYZII-PLYQRAMGSA-M

Synonyms: (3alpha,5beta,6beta)-3,6-dihydroxycholan-24-oate; 3-alpha-6-beta-hydroxy-5-beta-cholan-24-oate; 3alpha,6beta-Dihydroxy-5beta-cholanic acid; 3alpha,6beta-dihydroxycholan-24-oate; 6-beta-hydroxylithocholate; 6beta-Hydroxylithocholate; 6beta-hydroxylithocholate; Murideoxycholate

KEGG C15515; MetaCyc CPD-7236; ChEBI 58876

Formed in:
- NADPH + O2 + H+ + Lithocholate => H2O + NADP + Murideoxycholic acid (rxn04982, EC 1.14.13.94)
- O2 + H+ + Lithocholate + NADH-P-OR-NOP <=> H2O + Murideoxycholic acid + NAD-P-OR-NOP (rxn17110, EC 1.14.13.94)
- NADH + O2 + H+ + Lithocholate => H2O + NAD + Murideoxycholic acid (rxn35627, EC 1.14.13.94)
- O2 + Lithocholate + Reduced flavin <=> H2O + H+ + Murideoxycholic acid + Flavin (rxn44751, EC 1.14.14.138)
- O2 + Lithocholate + reduced [NADPH--hemoprotein reductase] <=> H2O + H+ + Murideoxycholic acid + oxidized [NADPH--hemoprotein reductase] (rxn49231)